(R)-pantothenate biosynthesis in Aquifex aeolicus (strain VF5)

Class: Cofactor biosynthesis

Sub-pathway: (R)-pantoate from 3-methyl-2-oxobutanoate
Step 1 of 2: 3-methyl-2-oxobutanoate hydroxymethyltransferase, gene panB (aq_1973), UniProt O67783, EC 2.1.2.11
  (6R)-5,10-methylene-5,6,7,8-tetrahydrofolate + 3-methyl-2-oxobutanoate + H2O = 2-dehydropantoate + (6S)-5,6,7,8-tetrahydrofolate [RHEA:11824]
  Cofactors: Mg(2+)
  Location: Cytoplasm
  Function: Catalyzes the reversible reaction in which hydroxymethyl group from 5,10-methylenetetrahydrofolate is transferred onto alpha-ketoisovalerate to form ketopantoate.
  Evidence for the pathway: by sequence model
Step 2 of 2: 2-dehydropantoate 2-reductase, gene aq_1727, UniProt O67619, EC 1.1.1.169
  (R)-pantoate + NADP(+) = 2-dehydropantoate + NADPH + H(+) [RHEA:16233]
  Location: Cytoplasm
  Function: Catalyzes the NADPH-dependent reduction of ketopantoate into pantoic acid.
  Evidence for the pathway: by similarity

Sub-pathway: beta-alanine from L-aspartate
Step 1 of 1: Aspartate 1-decarboxylase, gene panD (aq_476), UniProt O66773, EC 4.1.1.11
  L-aspartate + H(+) = beta-alanine + CO2 [RHEA:19497]
  Cofactors: pyruvate
  Location: Cytoplasm
  Evidence for the pathway: by sequence model

Sub-pathway: (R)-pantothenate from (R)-pantoate and beta-alanine
Step 1 of 1: Pantothenate synthetase, gene panC (aq_2132), UniProt O67891, EC 6.3.2.1
  (R)-pantoate + beta-alanine + ATP = (R)-pantothenate + AMP + diphosphate + H(+) [RHEA:10912]
  Location: Cytoplasm
  Function: Catalyzes the condensation of pantoate with beta-alanine in an ATP-dependent reaction via a pantoyl-adenylate intermediate.
  Evidence for the pathway: by sequence model
